Pathway figure: Neuroimmune Regulation in Sepsis-Associated Encephalopathy: The Interaction Between the Brain and Peripheral Immunity
Paper: Neuroimmune Regulation in Sepsis-Associated Encephalopathy: The Interaction Between the Brain and Peripheral Immunity. Yu-xiao Liu, et al. Front Neurol. 2022;13:892480. PMC9271799, F2
Automatic matches of the figure's words to Homo sapiens gene names (unchecked): AKR1B1, FDXR, CD4, FGFR3, SYNM, GCLC, UGCG, CRH

Caption: Regulatory mechanism underlying hypothalamic–pituitary–adrenal (HPA) axis and cholinergic anti-inflammatory pathway (CAP) in the development of sepsis. In the pathogenesis of sepsis, the HPA axis is activated via the vagus nerve or the humoral pathway, and the hypothalamus and pituitary gland release corticotropin-releasing hormone (CRH) as well as adrenocorticotropic hormone (ACTH). Then, it can augment the production of glucocorticoids (GCs) released by adrenal cortical cells and inhibit excessive inflammation, which may alleviate the sepsis-induced CNS inflammation. However, severe sepsis can result in damage to the HPA axis and the abnormal induction of GC, thereby contributing to immunosuppression and intractable inflammation of the CNS. Of note, the constant brain damage aggravates the abnormality of the HPA axis and forms a vicious cycle under septic exposure. In addition, the activated splenic nerve can release norepinephrine (NP), which binds to the adrenaline receptor (ADR) on immune cells such as CD4+ T cells, dendritic cells (DCs), and macrophages to produce ACh. ACh binds to α7 nAChR on the inflammatory cells and suppresses the inflammatory response in the spleen. Nevertheless, the persistent activation of the vagus nerve may lead to the development of host immune suppression following septic insults.
